Relations of Homo sapiens COL6A3 in Comparative Toxicogenomics Database, through Pathway Commons
Pathway Commons computed the links between genes from records about chemicals. Many just mean that two genes share a chemical or a treatment in the cited papers.

COL6A3 has its expression controlled by NOG [PMID 27188386]; TGFB1 [PMID 30165855]; TP53 [PMID 15016801].
COL6A3 has its state changed by AQP7 [PMID 11972053, 32406909]; AQP9 [PMID 11972053, 19341753, 32406909]; AS3MT [PMID 28537708, 32406909]; CTSL [PMID 23968587, 32406909]; GSTO1 [PMID 16930657, 32406909]; PNP [PMID 12928150, 19248796, 32406909]; SLCO1B1 [PMID 16479312, 32406909].
COL6A3 is affected by 17beta-estradiol [PMID 20823114, 30165855]; 3,3',5-triiodo-L-thyronine [PMID 15507505]; 4,4'-sulfonyldiphenol [PMID 25912373, 34186270]; 5-azacytidine [PMID 20823114]; 5-fluorouracil; 8-Br-cAMP [PMID 22079614]; Arsenic [PMID 25304211]; Arsenic Trioxide [PMID 20458559]; BKM120 [PMID 36139627]; Bisphenol B [PMID 34186270]; CGP 52608 [PMID 28238834]; FR900359 [PMID 37730182]; Vitamin E [PMID 19244175]; aflatoxin B1 [PMID 27153756]; arsenite(3-) [PMID 32406909]; benzo[a]pyrene [PMID 20713471, 22300585, 27901495, 30453624, 32234424]; bisphenol A [PMID 27685785, 28273538, 30951980, 31601247, 32370801, 32622090 and 2 more]; bisphenol F [PMID 34186270]; bucladesine [PMID 20823114]; cadmium atom [PMID 29741670, 35301059]; cyclosporin A [PMID 18435905, 27989131, 33631201, 34681664]; cytarabine [PMID 21198554]; dexamethasone [PMID 20032058, 25047013]; dorsomorphin [PMID 27188386]; doxorubicin [PMID 29803840].
COL6A3 is affected by entinostat [PMID 26272509, 27188386]; ethyl methanesulfonate [PMID 23649840]; ethylene glycol bis(2-aminoethyl)tetraacetic acid [PMID 18435905]; fonofos [PMID 22847954]; fulvestrant [PMID 31601247]; isoflavones [PMID 16365062]; isotretinoin [PMID 20436886]; lead(0) [PMID 31636367]; medroxyprogesterone acetate [PMID 20823114]; mercury dibromide [PMID 27188386]; methyl methanesulfonate [PMID 23649840]; panobinostat [PMID 26272509, 27188386]; paracetamol [PMID 21420995]; parathion [PMID 22847954]; perfluorooctanoic acid [PMID 19162173, 36326898]; phenylmercury acetate [PMID 26272509, 27188386]; phenytoin [PMID 8224229]; sotorasib [PMID 36139627]; tamoxifen [PMID 14699072, 17555576]; temozolomide [PMID 31758290]; terbufos [PMID 22847954]; thapsigargin [PMID 18435905]; trametinib [PMID 36139627]; trichostatin A [PMID 26272509, 27188386]; triclosan [PMID 34681664].
COL6A3 is affected by valproic acid [PMID 23179753, 24383497, 24896083, 24935251, 26272509, 27188386 and 2 more]; vorinostat [PMID 26272509].
COL6A3 is in a complex with G3BP1; RORA.